MNXR105714: Y+LAT2 Utilized transport

Reaction: L-asparagine (MNXM1107821) [side 1] + Na(+) (MNXM27) [side 2] + L-tyrosine (MNXM76) [side 2] = L-asparagine (MNXM1107821) [side 2] + Na(+) (MNXM27) [side 1] + L-tyrosine (MNXM76) [side 1]
Mass and charge balanced. Transport between compartments.

The same reaction in each source database:
- BiGG r1787 (Y+LAT2 Utilized transport): Sodium [cytosol] + L-Tyrosine [cytosol] + L-Asparagine [extracellular] = L-Asparagine [cytosol] + Sodium [extracellular] + L-Tyrosine [extracellular]
- VMH r1787: Sodium [extracellular] + L-asparagine [cytosol] + L-tyrosine [extracellular] => Sodium [cytosol] + L-asparagine [extracellular] + L-tyrosine [cytosol]
